Organism: Homo sapiens
Source: CollecTRI2
Regulator class: transcription cofactor
Content: signed links from curated resources and from text mining of abstracts (ExTRI2); counts in brackets are statements of an increase or a decrease

Activated targets (1):
- CD24 (CD24 molecule): ExTRI2 (2 up, 0 down); PMID 27312530

Regulator: GON4L (gon-4 like)
